Hcrtr2 (MGI:MGI:2680765)
GO-CAM causal activity model. Organism: Mus musculus.

Annotated activities:
- Hcrtr2 acts causally upstream of or within phospholipase C-activating G protein-coupled receptor signaling pathway [direct assay: PMID 15256537]
- Hcrtr2 has orexin receptor activity [direct assay: PMID 15256537]
- Hcrtr2 has protein binding; input Dynlt1 [physical interaction: PMID 22028875]